# SphD (sphD, PA5326)

Organism: Pseudomonas aeruginosa PAO1
Location: Cytoplasmic
General function: sphingosine catabolic process, sphingosine catabolic process